Chlordan
Ursus maritimus, Comparative Toxicogenomics Database, MeSH D002706

Chlordan results in increased activity of protein:
- NR1I2 (PMID 25680588)
